Relations of Homo sapiens ZNF682 in Comparative Toxicogenomics Database, through Pathway Commons
Pathway Commons computed the links between genes from records about chemicals. Many just mean that two genes share a chemical or a treatment in the cited papers.

ZNF682 has its expression controlled by INS [PMID 28628672].
ZNF682 is affected by 3-isobutyl-1-methyl-7H-xanthine [PMID 28628672]; Arsenic Trioxide [PMID 15761015]; acrolein [PMID 32699268]; acrylamide [PMID 32763439]; all-trans-retinoic acid [PMID 33167477]; alpha-pinene [PMID 32699268]; arsenite(3-) [PMID 23974009]; benzo[a]pyrene [PMID 27901495]; bisphenol A [PMID 27685785]; bisphenol F [PMID 28628672]; crocidolite asbestos [PMID 29523930]; dexamethasone [PMID 28628672]; hydrogen peroxide [PMID 21179406]; indometacin [PMID 28628672]; leflunomide [PMID 28988120]; methylmercury chloride [PMID 28001369]; ozone [PMID 32699268]; picoxystrobin [PMID 33512557]; rotenone [PMID 33512557]; silicon dioxide [PMID 23806026]; sodium arsenite [PMID 34032870]; succimer [PMID 26378955]; volatile organic compound [PMID 32699268].